Organism: Pseudomonas aeruginosa PAO1
General function: Involved in glycerate kinase activity
Specific function: ATP + (R)-glycerate = ADP + 3-phospho-(R)- glycerate

## Reactions
Glyceric acid + Adenosine triphosphate => Hydrogen ion + Adenosine diphosphate + 2-Phosphoglyceric acid + ADP
Glyceric acid + Adenosine triphosphate => Adenosine diphosphate + Hydrogen ion + 3-Phosphoglyceric acid + ADP + 3-Phosphoglycerate

## Metabolites
2-Phospho-D-glyceric acid; 2-Phosphoglyceric acid; 3-Phospho-D-glycerate; 3-Phosphoglycerate; Adenosine triphosphate; ADP; Glyceric acid; Hydrogen ion

## Gene Ontology
Function: catalytic activity; glycerate kinase activity; kinase activity; transferase activity; transferase activity, transferring phosphorus-containing groups
Process: cellular metabolic process; metabolic process; organic acid metabolic process; organic acid phosphorylation

Protein: Glycerate kinase 2 (garK, PA1052)